SLC46A1
Organism: Homo sapiens
Protein name: Proton-coupled folate transporter

Ligands in cell-cell communication lists:
- Heme: listed by MEBOCOST; metabolite transporter